Target: ARHGEF3
Organism: Homo sapiens
Identifier: Q9NR81
Protein name: Rho guanine nucleotide exchange factor 3

Regulation collected from pathway and interaction resources:
- FOXP3 (Forkhead box protein P3) regulates transcription of ARHGEF3 [HTRIdb; PMID 20554955]
- hsa-miR-373-3p targets the mRNA of ARHGEF3 [miRecords; PMID 15685193]
- Binding partners, no direction known: CEP70 [HuRI, IntAct; PMID 25416956, 29892012, 32296183]; TRIM23 [InnateDB, IntAct; PMID 25416956, 29892012, 31515488]; TRIM27 [HuRI, IntAct; PMID 25416956, 29892012, 31515488, 32296183]

Intercellular roles and location: intracellular